LRP8
Type: protein
Organism: Homo sapiens
Identifier: Q14114
Protein name: Low-density lipoprotein receptor-related protein 8

Curated causal relations that act on it:
FYN (Tyrosine-protein kinase Fyn) up-regulates the quantity of LRP8 by phosphorylation.
  Evidence (PMID 25340851; Homo sapiens): Fyn phosphorylates ApoER2. Together these data demonstrate that Fyn activity is necessary for its effects increasing ApoER2 levels.

SRSF11 (Serine/arginine-rich splicing factor 11) stabilizes LRP8 by post transcriptional regulation.
  Evidence (PMID 31269452; Mus musculus): We demonstrate that SFRS11 directly binds to the 3' UTR of LRP8 mRNA, as well as to the third exon of apoE mRNA, resulting in stabilization of these mRNAs, eventually deactivating JNK signaling.

HIC1 (Hypermethylated in cancer 1 protein) represses the expression of LRP8 by transcriptional regulation (indirect).
  Evidence (PMID 24076391; Homo sapiens, U2-OS cell, MDA-MB-231 cell): The Reelin receptors ApoER2 and VLDLR are direct target genes of HIC1. ectopic expression of HIC1 in U2OS and MDA-MB-231 cell lines decreases expression of the ApoER2 and VLDLR genes, encoding two canonical tyrosine kinase receptors for Reelin.

MYLIP (E3 ubiquitin-protein ligase MYLIP) destabilizes LRP8 by ubiquitination.
  Evidence (PMID 20427281; Homo sapiens, HEK-293 cell): Here we demonstrate that Idol also targets two closely related LDLR family members, VLDLR and ApoE receptor 2 (ApoER2), proteins implicated in both neuronal development and lipid metabolism. Idol triggers ubiquitination of the VLDLR and ApoER2 on their cytoplasmic tails, leading to their degradation.